Reaction: L-lysine (MNXM1364268) + biotin (MNXM304) = biocytin (MNXM2981) + H2O (WATER)
Mass and charge balanced.
Compounds:
- L-lysine (MNXM1364268; chebi:32551), C6H15N2O2, charge 1, SMILES [NH3+]CCCC[C@H]([NH3+])C(=O)[O-]
- biotin (MNXM304; chebi:57586), C10H15N2O3S, charge -1, SMILES O=C([O-])CCCC[C@@H]1SC[C@@H]2NC(=O)N[C@@H]21
- biocytin (MNXM2981; chebi:195545), C16H28N4O4S, charge 0, SMILES [NH3+][C@@H](CCCCNC(=O)CCCC[C@@H]1SC[C@@H]2NC(=O)N[C@@H]21)C(=O)[O-]
- H2O (WATER; mnx:WATER), H2O, charge 0, SMILES [H]O[H]

The same reaction in each source database:
- BiGG: Biotin + L-Lysine = H2O H2O + Biocyt c
- BiGG: L-Lysine + Biotin = H2O H2O + Biocyt c
- KEGG: Biocytin + H2O <=> Biotin + L-Lysine
- MetaCyc: biocytin + H2O => biotin + L-lysine
- Rhea: biocytin + H2O = biotin + L-lysine
- ModelSEED: H2O + Biocytin = L-Lysine + BIOT
- ModelSEED: H2O + biocytin = L-Lysine + BIOT
- VMH: Water + Biocytin => L-lysine + Biotin
- VMH: Biocytin + Water => L-lysine + Biotin

Names: Biotinidase (biotin); Biotinidase, chloroplast; Biotinidase (biotin), nuclear; Biotinidase (biotin), extracellular; Biotinidase (biotin), mitochondrial; N6-D-biotinyl-L-lysine amidohydrolase; N6-D-Biotinyl-L-lysine amidohydrolase; R01077; biotinidase
EC numbers: 3.5.1.12 (biotinidase)
Source identifiers: BiGG BTND1, BiGG BTND1_h, BiGG BTND1n, BiGG BTNDe, BiGG BTNDm, KEGG R01077, MetaCyc RXN-16474, Rhea 77171, ModelSEED rxn00795, ModelSEED rxn48436, VMH BTND1, VMH BTND1n, VMH BTNDe, VMH BTNDm
MetaNetX MNXR96331
